RHEA:47932: 3-sulfolactaldehyde dehydrogenase

Enzyme classification: EC 1.2.1.97, 3-sulfolactaldehyde dehydrogenase
Equation: (2S)-3-sulfolactaldehyde + NAD(+) + H2O = (2S)-3-sulfolactate + NADH + 2 H(+)
Left side:
- (2S)-3-sulfolactaldehyde [L-3-sulfolactaldehyde(1−)]: CHEBI:90109; formula C3H5O5S, charge -1; SMILES O=C[C@H](O)CS(=O)(=O)[O-]
- NAD(+) [NAD(1−)]: CHEBI:57540; formula C21H26N7O14P2, charge -1; SMILES NC(=O)c1ccc[n+]([C@@H]2O[C@H](COP(=O)([O-])OP(=O)([O-])OC[C@H]3O[C@@H](n4cnc5c(N)ncnc54)[C@H](O)[C@@H]3O)[C@@H](O)[C@H]2O)c1
- H2O [water]: CHEBI:15377; formula H2O, charge 0; SMILES O
Right side:
- (2S)-3-sulfolactate [(S)-3-sulfonatolactate(2−)]: CHEBI:61289; formula C3H4O6S, charge -2; SMILES O=C([O-])[C@H](O)CS(=O)(=O)[O-]
- NADH [NADH(2−)]: CHEBI:57945; formula C21H27N7O14P2, charge -2; SMILES NC(=O)C1=CN([C@@H]2O[C@H](COP(=O)([O-])OP(=O)([O-])OC[C@H]3O[C@@H](n4cnc5c(N)ncnc54)[C@H](O)[C@@H]3O)[C@@H](O)[C@H]2O)C=CC1
- 2 x H(+) [hydron]: CHEBI:15378; formula H, charge 1; SMILES [H+]
Reaction SMILES (left to right): [H]C(=O)[C@H](O)CS(=O)(=O)[O-].NC(=O)C1=CC=C[N+]([C@@H]2O[C@H](COP(=O)([O-])OP(=O)([O-])OC[C@H]3O[C@@H](N4C=NC5=C4N=CN=C5N)[C@H](O)[C@@H]3O)[C@@H](O)[C@H]2O)=C1.[H]O[H]>>O=C([O-])[C@H](O)CS(=O)(=O)[O-].NC(=O)C1=CN([C@@H]2O[C@H](COP(=O)([O-])OP(=O)([O-])OC[C@H]3O[C@@H](N4C=NC5=C4N=CN=C5N)[C@H](O)[C@@H]3O)[C@@H](O)[C@H]2O)C=CC1.[H+].[H+]
Status: approved, chemically balanced.
Gene Ontology function: GO:0004029 aldehyde dehydrogenase (NAD+) activity
Cross-references: MetaCyc RXN-17101; KEGG R11677
Specific form of: an aldehyde + NAD(+) + H2O = a carboxylate + NADH + 2 H(+) (RHEA:16185)

Enzymes curated in Swiss-Prot (3 proteins, 3 organisms):
- Priestia aryabhattai (Bacillus aryabhattai): sftD, 3-sulfolactaldehyde dehydrogenase (A0A7W3RCJ3; physiological direction left-to-right; experimental; PMID:32919372)
- Priestia megaterium (strain ATCC 12872 / QMB1551) (Bacillus megaterium): slaB, 3-sulfolactaldehyde dehydrogenase (D5E1S7; physiological direction left-to-right; experimental; PMID:33036753)
- Pseudomonas putida (Arthrobacter siderocapsulatus): PpSQ1_00395, 3-sulfolactaldehyde dehydrogenase (P0DOV9; experimental; PMID:26195800)

Literature: PMID:26195800
